Dido1: innate immunity interactions
Curated in InnateDB. Organism: Mus musculus.

- Irf8 interacts with Dido1 (physical association; Dido1 dna). chromatin immunoprecipitation array, macrophage, ascites, PMID 21731497